Organism: Pseudomonas aeruginosa PAO1
Location: Cytoplasmic Membrane
Specific function: GTP binding, RNA binding

Gene Ontology
Component: intracellular
Function: GTP binding; RNA binding

Protein: GTP-binding protein Era (era, PA0771)